noscapine synthase
KEGG ortholog K22098
Symbol: SDR1, NOS
EC: 1.1.1.415

Reactions catalysed:
Narcotine hemiacetal + NAD+ <=> alpha-Narcotine + NADH + H+ (R10020)
Narcotoline hemiacetal + NAD+ <=> Narcotoline + NADH + H+ (R11696)

Pathways:
Isoquinoline alkaloid biosynthesis (map00950)
Metabolic pathways (map01100)
Biosynthesis of secondary metabolites (map01110)

Modules:
Noscapine biosynthesis, (S)-reticuline => noscapine (M00946)

Functional classification:
Enzymes > 1. Oxidoreductases > 1.1  Acting on the CH-OH group of donors > 1.1.1  With NAD+ or NADP+ as acceptor > 1.1.1.415  noscapine synthase

References:
Winzer T et al. A Papaver somniferum 10-gene cluster for synthesis of the anticancer alkaloid noscapine. Science 336:1704-8 (2012) doi:10.1126/science.1220757
Dang TT et al. Acetylation serves as a protective group in noscapine biosynthesis in opium poppy. Nat Chem Biol 11:104-6 (2015) doi:10.1038/nchembio.1717
